Pathway: Circadian rhythm - plant
KEGG reference pathway map04712
Class: Organismal Systems > Environmental adaptation

The circadian system is an endogenous rhythm with the period of about 24 hours to provide temporal organization of biological activity. In Arabidopsis the circadian oscillator at the core of this system is composed of the interlocked feedback loop formed by the major transcriptional factors CCA1 (circadian clock associated), LHY (late elongated hypocotyl) and TOC1 (timing of cab), a pseudo response regulator (PRR). The morning-expressed CCA1/LHY Myb transcription factors suppress TOC1 expression by binding to its promoter. Moreover, CCA1/LHY activates the expression of PRR7/9 in the morning and then PRR7/9 repress the transcription of CCA1/LHY during the rest of the day. By contrast, the evening-expressed TOC1 activates the expression of CCA1/LHY.

Interactions and regulation:
- The complex of PHYB + PIF3 induces expression of LHY.
- LHY represses expression of TOC1 and TCP21.
- TCP21 represses expression of CCA1.
- CCA1 represses expression of TOC1.
- CCA1 inhibits ELF3.
- ELF3 inhibits PHYB.
- ELF3 represses expression of PRR9.
- PHYB changes state to PHYB.
- PRR9 represses expression of LHY, CCA1 and CDF1.
- CDF1 represses expression of CO.
- CO induces expression of FT.
- TOC1 inhibits TCP21.
- TOC1 represses expression of GI.
- PIF3 binds PHYB.
- PRR7 represses expression of LHY, CDF1 and CCA1.
- PRR5 represses expression of LHY, CDF1 and CCA1.
- PHYA changes state to PHYA.
- The complex of PHYA + PIF3 induces expression of CCA1.
- PIF3 binds PHYA.
- The complex of CSNK2A + CSNK2B phosphorylates CCA1.
- CRY1/CRY2 inhibits the complex of RFWD2 + ELF3 and the complex of RFWD2 + SPA1_2/SPA3_4.
- The complex of RFWD2 + SPA1_2/SPA3_4 inhibits HY5 by ubiquitination.
- The complex of RFWD2 + ELF3 inhibits GI by ubiquitination.
- GI activates the complex of FKF1 + GI and the complex of ZTL + GI.
- GI induces expression of CO.
- The complex of ZTL + GI inhibits TOC1 by ubiquitination.
- The complex of FKF1 + GI inhibits CDF1 by ubiquitination.
- PAP1 induces expression of CHS.
- PRR3 inhibits the complex of ZTL + GI.

Orthologs on the map:
- chalcone synthase (CHS, K00660) [EC 2.3.1.74]
- casein kinase II subunit alpha (CSNK2A, K03097) [EC 2.7.11.1]: human CSNK2A1, CSNK2A2, CSNK2A3; budding yeast CKA1, CKA2
- casein kinase II subunit beta (CSNK2B, K03115): human CSNK2B; budding yeast CKB1, CKB2
- E3 ubiquitin-protein ligase RFWD2 (RFWD2, COP1, K10143) [EC 2.3.2.27]: human COP1
- clock-associated PAS protein ZTL (ZTL, K12115)
- flavin-binding kelch repeat F-box protein 1 (FKF1, K12116)
- cryptochrome 1 (CRY1, K12118)
- cryptochrome 2 (CRY2, K12119)
- phytochrome A (PHYA, K12120)
- phytochrome B (PHYB, K12121)
- GIGANTEA (GI, K12124)
- protein EARLY FLOWERING 3 (ELF3, K12125)
- phytochrome-interacting factor 3 (PIF3, K12126)
- pseudo-response regulator 1 (TOC1, APRR1, K12127)
- pseudo-response regulator 9 (PRR9, K12128)
- pseudo-response regulator 7 (PRR7, K12129)
- pseudo-response regulator 5 (PRR5, K12130)
- pseudo-response regulator 3 (PRR3, K12131)
- MYB-related transcription factor LHY (LHY, K12133)
- circadian clock associated 1 (CCA1, K12134)
- zinc finger protein CONSTANS (CO, K12135)
- transcription factor MYB75 (PAP1, MYB75, K16166)
- transcription factor TCP21 (protein CCA1 HIKING EXPEDITION) (TCP21, CHE, K16221)
- Dof zinc finger protein DOF5.5 (CDF1, K16222)
- protein FLOWERING LOCUS T (FT, K16223)
- protein suppressor of PHYA-105 1 and protein SPA1-related 2 (SPA1_2, K16240)
- transcription factor HY5 (HY5, K16241)
- protein SPA1-related 3/4 (SPA3_4, K26557)

Related pathways:
- Photosynthesis - antenna proteins (map00196)

Cross-references:
- GO: 0007623

References:
- McWatters HG et al. Picking out parallels: plant circadian clocks in context. Philos Trans R Soc Lond B Biol Sci 356:1735-43 (2001) doi:10.1098/rstb.2001.0936
- Yanovsky MJ and Kay SA. Signaling networks in the plant circadian system. Curr Opin Plant Biol 4:429-35 (2001) doi:10.1016/S1369-5266(00)00196-5
- Kim L et al. Light-induced nuclear import of phytochrome-A:GFP fusion proteins is differentially regulated in transgenic tobacco and Arabidopsis. Plant J 22:125-33 (2000) doi:10.1046/j.1365-313x.2000.00729.x
- Sakamoto K and Nagatani A. Nuclear localization activity of phytochrome B. Plant J 10:859-68 (1996) PMID:8953247
- Liu XL et al. ELF3 encodes a circadian clock-regulated nuclear protein that functions in an Arabidopsis PHYB signal transduction pathway. Plant Cell 13:1293-304 (2001) doi:10.1105/TPC.000475
- Zhu Y et al. Phytochrome B binds with greater apparent affinity than phytochrome A to the basic helix-loop-helix factor PIF3 in a reaction requiring the PAS domain of PIF3. Proc Natl Acad Sci U S A 97:13419-24 (2000) doi:10.1073/pnas.230433797
- Ni M et al. PIF3, a phytochrome-interacting factor necessary for normal photoinduced signal transduction, is a novel basic helix-loop-helix protein. Cell 95:657-67 (1998) PMID:9845368
- Toth R et al. Circadian clock-regulated expression of phytochrome and cryptochrome genes in Arabidopsis. Plant Physiol 127:1607-16 (2001) doi:10.1104/pp.900010
- Schultz TF et al. A role for LKP2 in the circadian clock of Arabidopsis. Plant Cell 13:2659-70 (2001) doi:10.1105/tpc.010332
- Jarillo JA et al. An Arabidopsis circadian clock component interacts with both CRY1 and phyB. Nature 410:487-90 (2001) doi:10.1038/35068589
- Matsushika A et al. The APRR1/TOC1 quintet implicated in circadian rhythms of Arabidopsis thaliana: II. Characterization with CCA1-overexpressing plants. Plant Cell Physiol 43:118-22 (2002) doi:10.1093/pcp/pcf006
- Sugano S et al. The protein kinase CK2 is involved in regulation of circadian rhythms in Arabidopsis. Proc Natl Acad Sci U S A 96:12362-6 (1999) doi:10.1073/pnas.96.22.12362
- Mas P et al. Functional interaction of phytochrome B and cryptochrome 2. Nature 408:207-11 (2000) doi:10.1038/35041583
- Ahmad M et al. The CRY1 blue light photoreceptor of Arabidopsis interacts with phytochrome A in vitro. Mol Cell 1:939-48 (1998) PMID:9651577
- Alabadi D et al. Reciprocal regulation between TOC1 and LHY/CCA1 within the Arabidopsis circadian clock. Science 293:880-3 (2001) doi:10.1126/science.1061320
- Borevitz JO et al. Activation tagging identifies a conserved MYB regulator of phenylpropanoid biosynthesis. Plant Cell 12:2383-2394 (2000) doi:10.1105/tpc.12.12.2383
- Murakami-Kojima M et al. The APRR3 component of the clock-associated APRR1/TOC1 quintet is phosphorylated by a novel protein kinase belonging to the WNK family, the gene for which is also transcribed rhythmically in Arabidopsis thaliana. Plant Cell Physiol 43:675-83 (2002) doi:10.1093/pcp/pcf084
- Pan Y et al. Cytochrome P450 monooxygenases as reporters for circadian-regulated pathways. Plant Physiol 150:858-78 (2009) doi:10.1104/pp.108.130757
- Harmer SL et al. Orchestrated transcription of key pathways in Arabidopsis by the circadian clock. Science 290:2110-3 (2000) doi:10.1126/science.290.5499.2110
- Mouradov A et al. Control of flowering time: interacting pathways as a basis for diversity. Plant Cell 14 Suppl:S111-30 (2002) doi:10.1105/tpc.001362
- Chen M et al. Light signal transduction in higher plants. Annu Rev Genet 38:87-117 (2004) doi:10.1146/annurev.genet.38.072902.092259
- Mas P. Circadian clock signaling in Arabidopsis thaliana: from gene expression to physiology and development. Int J Dev Biol 49:491-500 (2005) doi:10.1387/ijdb.041968pm
- Jiao Y et al. Light-regulated transcriptional networks in higher plants. Nat Rev Genet 8:217-30 (2007) doi:10.1038/nrg2049
- Turck F et al. Regulation and identity of florigen: FLOWERING LOCUS T moves center stage. Annu Rev Plant Biol 59:573-94 (2008) doi:10.1146/annurev.arplant.59.032607.092755
- Imaizumi T. Arabidopsis circadian clock and photoperiodism: time to think about location. Curr Opin Plant Biol 13:83-9 (2010) doi:10.1016/j.pbi.2009.09.007
- McClung CR. A modern circadian clock in the common angiosperm ancestor of monocots and eudicots. BMC Biol 8:55 (2010) doi:10.1186/1741-7007-8-55
- Doherty CJ and Kay SA. Circadian control of global gene expression patterns. Annu Rev Genet 44:419-44 (2010) doi:10.1146/annurev-genet-102209-163432
- McClung CR and Gutierrez RA. Network news: prime time for systems biology of the plant circadian clock. Curr Opin Genet Dev 20:588-98 (2010) doi:10.1016/j.gde.2010.08.010
- Lu SX et al. CCA1 and ELF3 Interact in the control of hypocotyl length and flowering time in Arabidopsis. Plant Physiol 158:1079-88 (2012) doi:10.1104/pp.111.189670
- Lau OS and Deng XW. The photomorphogenic repressors COP1 and DET1: 20 years later. Trends Plant Sci 17:584-93 (2012) doi:10.1016/j.tplants.2012.05.004
- PubMed ids linked to this entry: 10535927, 10792828, 11069292, 11089975, 11118138, 11148285, 11260718, 11402161, 11486091, 11597501, 11710980, 11743105, 11752379, 11828029, 12045273, 12091722, 15568973, 16096959, 17304247, 18444908, 19386812, 19836294, 20459860, 20809800, 20889330, 22190341, 22705257, 9651577, 9845368, 8953247
